MNXR167410: reaction in the MetaNetX namespace

Reaction: (5Z,8Z,11Z,14Z)-eicosatetraenoyl-CoA + 2-(9Z-octadecenoyl)-glycerol = 1-(5Z,8Z,11Z,14Z)-eicosatetraenoyl-2-(9Z)-octadecenoyl-sn-glycerol + CoA
Mass and charge balanced.
Compounds:
- (5Z,8Z,11Z,14Z)-eicosatetraenoyl-CoA (MNXM1104493; chebi:57368), C41H62N7O17P3S, charge -4, SMILES CCCCC/C=C\C/C=C\C/C=C\C/C=C\CCCC(=O)SCCNC(=O)CCNC(=O)[C@H](O)C(C)(C)COP(=O)([O-])OP(=O)([O-])OC[C@H]1O[C@@H](N2C=NC3=C2N=CN=C3N)[C@H](O)[C@@H]1OP(=O)([O-])[O-]
- 2-(9Z-octadecenoyl)-glycerol (MNXM12267; chebi:73990), C21H40O4, charge 0, SMILES CCCCCCCC/C=C\CCCCCCCC(=O)OC(CO)CO
- 1-(5Z,8Z,11Z,14Z)-eicosatetraenoyl-2-(9Z)-octadecenoyl-sn-glycerol (MNXM146765; chebi:75472), C41H70O5, charge 0, SMILES CCCCC/C=C\C/C=C\C/C=C\C/C=C\CCCC(=O)OC[C@H](CO)OC(=O)CCCCCCC/C=C\CCCCCCCC
- CoA (MNXM727276; chebi:57287), C21H32N7O16P3S, charge -4, SMILES CC(C)(COP(=O)([O-])OP(=O)([O-])OC[C@H]1O[C@@H](N2C=NC3=C2N=CN=C3N)[C@H](O)[C@@H]1OP(=O)([O-])[O-])[C@@H](O)C(=O)NCCC(=O)NCCS

The same reaction in each source database:
- Rhea 38087: 2-(9Z-octadecenoyl)-glycerol + (5Z,8Z,11Z,14Z)-eicosatetraenoyl-CoA = 1-(5Z,8Z,11Z,14Z)-eicosatetraenoyl-2-(9Z)-octadecenoyl-sn-glycerol + CoA
- Rhea 77547: 2-(9Z-octadecenoyl)-glycerol + (5Z,8Z,11Z,14Z)-eicosatetraenoyl-CoA = 1-(5Z,8Z,11Z,14Z-eicosatetraenoyl)-2-(9Z-octadecenoyl)-glycerol + CoA
